Ligand: LTB
Organism: Homo sapiens
Protein name: Lymphotoxin-beta

Receptors in cell-cell communication lists:
1. LTBR (Tumor necrosis factor receptor superfamily member 3): listed by Baccin 2019 (via LIANA), CellPhoneDB (via LIANA), CellPhoneDB v5, CellTalkDB, Cellinker (via LIANA), ConnectomeDB2025, EMBRACE (via LIANA), LRdb, NicheNet v1, NicheNet v2, OmniPath ligrecextra, Pavlicev 2017, Qiao 2014, Ramilowski 2015, connectomeDB2020, iTALK; Signaling by Lipoxin/Leukotriene; ligand-receptor; plasma membrane ligand; literature supported; stimulation; PMID 7995952, 7916655, 8171323, 24248355, 12387745
2. TNFRSF1A (Tumor necrosis factor receptor superfamily member 1A): listed by Baccin 2019 (via LIANA), CellTalkDB, Cellinker (via LIANA), ConnectomeDB2025, EMBRACE (via LIANA), LIANA consensus, LRdb, NicheNet v1, NicheNet v2, OmniPath ligrecextra, Qiao 2014, Ramilowski 2015, connectomeDB2020, iTALK; plasma membrane ligand; literature supported; predicted; PMID 7995952
3. CD40 (Tumor necrosis factor receptor superfamily member 5): listed by CellTalkDB, EMBRACE (via LIANA), LIANA consensus, LRdb, NicheNet v1, NicheNet v2, OmniPath ligrecextra, Ramilowski 2015, connectomeDB2020, iTALK; plasma membrane ligand; literature supported; stimulation; PMID 7916655
4. ITGB1 (Integrin beta-1): listed by NicheNet v1; predicted
5. TRAF2 (TNF receptor-associated factor 2): listed by NicheNet v1; predicted